MNXR95584: AGPAT1 16 0 18 2

Reaction: Alpha hs 16 0 + (9Z,12Z)-octadecadienoyl-CoA = Phosphatidic acid (homo sapiens, C16:0, C18:2) + CoA
Not balanced or not checked.

The same reaction in each source database:
- BiGG AGPAT1_16_0_18_2 (AGPAT1 16 0 18 2): Coenzyme A + Phosphatidic acid (homo sapiens, C16:0, C18:2) = Linoleic coenzyme A + Alpha hs 16 0[c]
